MNXR96577: Phosphatidate cytidylyltransferase (C18:2,C18:1)

Reaction: CTP (MNXM1103718) + Phosphatidic acid (homo sapiens, C18:2, C18:1) (MNXM147274) = diphosphate (MNXM11) + CDP diacylglycerol (homo sapiens, C18:2, C18:1) (MNXM148133)
Not balanced or not checked.
Compounds:
- CTP (MNXM1103718; chebi:37563), C9H12N3O14P3, charge -4, SMILES NC1=NC(=O)N([C@@H]2O[C@H](COP(=O)([O-])OP(=O)([O-])OP(=O)([O-])[O-])[C@@H](O)[C@H]2O)C=C1
- Phosphatidic acid (homo sapiens, C18:2, C18:1) (MNXM147274; biggM:pa_hs_18_2_18_1)
- diphosphate (MNXM11; chebi:33019), HO7P2, charge -3, SMILES [H]OP(=O)([O-])OP(=O)([O-])[O-]
- CDP diacylglycerol (homo sapiens, C18:2, C18:1) (MNXM148133; biggM:cdpdag_hs_18_2_18_1)

The same reaction in each source database:
- BiGG CDS_18_2_18_1 (Phosphatidate cytidylyltransferase (C18:2,C18:1)): Diphosphate + CDP diacylglycerol (homo sapiens, C18:2, C18:1) = CTP C9H12N3O14P3 + H+ + Phosphatidic acid (homo sapiens, C18:2, C18:1)
